Sodium Selenite (part 2 of 2)
Homo sapiens, Comparative Toxicogenomics Database, MeSH D018038

- Mercaptoethanol inhibits the reaction [Sodium Selenite results in decreased activity of MAPK8 protein] (PMID 10644709)
- pyrazolanthrone inhibits the reaction [Sodium Selenite results in increased phosphorylation of and results in increased activity of MAPK8 protein] (PMID 18728404)
- Sodium Selenite results in increased phosphorylation of and results in increased activity of MAPK8 protein (PMID 18728404)
- pyrazolanthrone inhibits the reaction [Sodium Selenite results in increased phosphorylation of and results in increased activity of MAPK9 protein] (PMID 18728404)
- Sodium Selenite results in increased phosphorylation of and results in increased activity of MAPK9 protein (PMID 18728404)
- Sodium Selenite inhibits the reaction [Asbestos, Serpentine results in increased expression of MYC mRNA] (PMID 11198217)
- Sodium Selenite affects the reaction [Mercuric Chloride affects the localization of NFE2L2 protein] (PMID 24816296)
- Sodium Selenite affects the reaction [methylmercuric chloride affects the localization of NFE2L2 protein] (PMID 24816296)
- Sodium Selenite results in increased phosphorylation of and results in increased activity of PTK2 protein (PMID 12896980)
- Sodium Selenite inhibits the reaction [TNF protein affects the localization of and results in increased activity of RELA protein] (PMID 12867288)
- Sodium Selenite inhibits the reaction [TNF protein results in increased expression of SELE mRNA] (PMID 11888521)
- Sodium Selenite inhibits the reaction [TNF protein results in increased expression of SELE protein] (PMID 11888521)
- [Sodium Selenite co-treated with sodium arsenite] results in decreased expression of SELENOP protein (PMID 24535192)
- Sodium Selenite promotes the reaction [Reactive Oxygen Species results in increased activity of SOD1 protein] (PMID 16424399)
- Sodium Selenite promotes the reaction [Reactive Oxygen Species results in increased expression of SOD1 mRNA] (PMID 16424399)
- Sodium Selenite promotes the reaction [SOD1 protein binds to SOD1 protein] (PMID 24535002)
- SOD2 protein results in decreased susceptibility to Sodium Selenite (PMID 15130278, 15650415)
- Acetylcysteine inhibits the reaction [Sodium Selenite results in decreased expression of SP1 protein] (PMID 16928829)
- Sodium Selenite results in decreased expression of and results in decreased activity of SP1 protein (PMID 16928829)
- [Sodium Selenite results in increased abundance of Selenium] inhibits the reaction [[Cadmium Chloride results in increased abundance of Cadmium] which results in decreased expression of SP1 mRNA] (PMID 35384129)
- [Sodium Selenite results in increased abundance of Selenium] inhibits the reaction [[Cadmium Chloride results in increased abundance of Cadmium] which results in decreased expression of SP1 protein] (PMID 35384129)
- [Sodium Selenite co-treated with (1,2-bis(1,2-benzisoselenazolone-3(2H)-ketone))ethane] results in decreased expression of SQSTM1 protein (PMID 28757135)
- Sodium Selenite inhibits the reaction [TGFB1 protein results in increased expression of VEGFA protein] (PMID 16757516)
- Sodium Selenite promotes the reaction [TUBA4A protein binds to TIA1 protein] (PMID 31585128)
- Sodium Selenite inhibits the reaction [TNF protein results in increased expression of VCAM1 mRNA] (PMID 11888521)
- Sodium Selenite inhibits the reaction [TNF protein results in increased expression of VCAM1 protein] (PMID 11888521)
- Sodium Selenite inhibits the reaction [mono-(2-ethylhexyl)phthalate results in increased activity of TP53 protein] (PMID 21515331)
- Sodium Selenite inhibits the reaction [sodium arsenite results in increased expression of TP53 protein] (PMID 20390378)
- TP53 protein affects the susceptibility to Sodium Selenite (PMID 22200533)
- [Sodium Selenite co-treated with (1,2-bis(1,2-benzisoselenazolone-3(2H)-ketone))ethane] results in decreased expression of and affects the localization of TXN protein (PMID 28757135)
- [Sodium Selenite co-treated with (1,2-bis(1,2-benzisoselenazolone-3(2H)-ketone))ethane] results in decreased expression of TXN mRNA (PMID 28757135)
- [Sodium Selenite co-treated with (1,2-bis(1,2-benzisoselenazolone-3(2H)-ketone))ethane] results in decreased expression of TXN protein (PMID 28757135)
- Auranofin inhibits the reaction [Sodium Selenite results in increased activity of TXNRD1 protein] (PMID 19486940)
- Auranofin promotes the reaction [Sodium Selenite results in increased expression of TXNRD1 mRNA] (PMID 19486940)
- Buthionine Sulfoximine promotes the reaction [Sodium Selenite results in increased activity of TXNRD1 protein] (PMID 12663510)
- Mercuric Chloride promotes the reaction [Sodium Selenite results in increased expression of TXNRD1 mRNA] (PMID 24816296)
- methylmercuric chloride inhibits the reaction [Sodium Selenite results in increased expression of TXNRD1 protein] (PMID 24816296)
- [Sodium Selenite co-treated with (1,2-bis(1,2-benzisoselenazolone-3(2H)-ketone))ethane] results in decreased expression of TXNRD1 mRNA (PMID 28757135)
- [Sodium Selenite co-treated with (1,2-bis(1,2-benzisoselenazolone-3(2H)-ketone))ethane] results in decreased expression of TXNRD1 protein (PMID 28757135)
- Sodium Selenite inhibits the reaction [Mercuric Chloride results in decreased activity of TXNRD1 protein] (PMID 20810785)
- Sodium Selenite promotes the reaction [Auranofin results in increased oxidation of TXNRD1 protein] (PMID 19486940)
- Sodium Selenite promotes the reaction [Mercuric Chloride results in increased expression of TXNRD1 mRNA] (PMID 24816296)
- Sodium Selenite promotes the reaction [Mercuric Chloride results in increased expression of TXNRD1 protein] (PMID 24816296)
- Sodium Selenite promotes the reaction [sulforaphane results in increased activity of TXNRD1 protein] (PMID 12663510)
- Sodium Selenite promotes the reaction [sulforaphane results in increased expression of TXNRD1 mRNA] (PMID 12663510)
- Sodium Selenite promotes the reaction [sulforaphane results in increased expression of TXNRD1 protein] (PMID 12663510)
- Sodium Selenite promotes the reaction [TXNRD1 protein results in increased susceptibility to (1,2-bis(1,2-benzisoselenazolone-3(2H)-ketone))ethane] (PMID 28757135)
- Sodium Selenite results in increased expression of and results in increased activity of TXNRD1 protein (PMID 25179160)
- [sulforaphane co-treated with Sodium Selenite] results in increased activity of TXNRD1 protein (PMID 12949356)
- Auranofin inhibits the reaction [Sodium Selenite results in increased activity of TXNRD2 protein] (PMID 19486940)
- Auranofin promotes the reaction [Sodium Selenite results in decreased expression of TXNRD2 mRNA] (PMID 19486940)

Effects on cell and tissue processes:
- [Auranofin co-treated with Sodium Selenite] results in increased apoptotic DNA fragmentation, in Ovary, Cell Line, Tumor (PMID 19486940)
- [Sodium Selenite co-treated with Tretinoin] results in increased apoptotic DNA fragmentation, in Granulocyte Precursor Cells, Cell Line, Tumor (PMID 12667344)
- 4-phenylbutyric acid inhibits the reaction [Sodium Selenite results in increased apoptotic process], in MCF-7 Cells (PMID 34520753)
- Acetylcysteine promotes the reaction [Sodium Selenite results in increased apoptotic process], in Bone Marrow, Myeloid Cells, Cell Line, Tumor (PMID 12513784)
- [Sodium Selenite co-treated with Tretinoin] results in increased apoptotic process, in Granulocyte Precursor Cells, Cell Line, Tumor (PMID 12667344)
- Sodium Selenite inhibits the reaction [Arsenic Trioxide results in increased apoptotic process], in Bone Marrow, Cell Line, Tumor (PMID 10477740)
- Sodium Selenite inhibits the reaction [sodium arsenite results in increased apoptotic process], in Skin, Cell Line, Tumor (PMID 20390378)
- Sodium Selenite promotes the reaction [(1,2-bis(1,2-benzisoselenazolone-3(2H)-ketone))ethane results in increased apoptotic process], in A549 Cells (PMID 28757135)
- [Sodium Selenite results in increased abundance of Selenium] inhibits the reaction [[Cadmium Chloride results in increased abundance of Cadmium] which results in increased apoptotic process], in Placenta, Cell Line, Tumor (PMID 35384129)
- Sodium Selenite results in increased apoptotic process, in Bone Marrow, Myeloid Cells, Cell Line, Tumor (PMID 12513784)
- Sodium Selenite results in increased apoptotic process, in B-Lymphocytes, Cell Line, Tumor (PMID 28161410)
- Sodium Selenite results in increased apoptotic process, in MCF-7 Cells (PMID 34520753)
- ATG5 mutant form inhibits the reaction [Sodium Selenite results in increased autophagy], in Colon, Fibroblasts, Cells, Cultured (PMID 25204997)
- MAP1LC3B mutant form inhibits the reaction [Sodium Selenite results in increased autophagy], in Colon, Fibroblasts, Cells, Cultured (PMID 25204997)
- SB 203580 inhibits the reaction [Sodium Selenite results in increased autophagy], in Colon, Fibroblasts, Cells, Cultured (PMID 25204997)
- [Sodium Selenite co-treated with (1,2-bis(1,2-benzisoselenazolone-3(2H)-ketone))ethane] results in increased autophagy, in A549 Cells (PMID 28757135)
- Sodium Selenite results in increased autophagy, in Colon, Fibroblasts, Cells, Cultured (PMID 25204997)
- Auranofin promotes the reaction [Sodium Selenite results in decreased cell cycle], in Ovary, Cell Line, Tumor (PMID 19486940)
- Sodium Selenite inhibits the reaction [sodium arsenite results in decreased cell cycle], in Skin, Cell Line, Tumor (PMID 20390378)
- Sodium Selenite results in decreased cell cycle, in Ovary, Cell Line, Tumor (PMID 19486940)
- Sodium Selenite inhibits the reaction [Cadmium Chloride results in increased cell death], in Neurons, Cell Line, Tumor (PMID 29408665)
- Sodium Selenite results in increased cell death, in Hep G2 Cells (PMID 32524993)
- [Sodium Selenite results in increased susceptibility to (1,2-bis(1,2-benzisoselenazolone-3(2H)-ketone))ethane] which results in increased cell death, in A549 Cells (PMID 28757135)
- [Tretinoin results in increased neuron differentiation] inhibits the reaction [Sodium Selenite inhibits the reaction [Cadmium Chloride results in increased cell death]], in Neurons, Cell Line, Tumor (PMID 29408665)
- [[Tretinoin results in increased neuron differentiation] which results in decreased susceptibility to Sodium Selenite] inhibits the reaction [Sodium Selenite inhibits the reaction [Cadmium Chloride results in increased cell death]], in Neurons, Cell Line, Tumor (PMID 29408665)
- [Sodium Selenite co-treated with Tretinoin] results in increased cell differentiation, in Granulocyte Precursor Cells, Cell Line, Tumor (PMID 12667344)
- (1,2-bis(1,2-benzisoselenazolone-3(2H)-ketone))ethane promotes the reaction [Sodium Selenite results in decreased cell population proliferation], in A549 Cells (PMID 28757135)
- (1,2-bis(1,2-benzisoselenazolone-3(2H)-ketone))ethane promotes the reaction [Sodium Selenite results in decreased cell population proliferation], in Lung, Cell Line, Tumor (PMID 28757135)
- 3-methyladenine inhibits the reaction [(1,2-bis(1,2-benzisoselenazolone-3(2H)-ketone))ethane promotes the reaction [Sodium Selenite results in decreased cell population proliferation]], in A549 Cells (PMID 28757135)
- 3-methyladenine inhibits the reaction [Sodium Selenite promotes the reaction [(1,2-bis(1,2-benzisoselenazolone-3(2H)-ketone))ethane results in decreased cell population proliferation]], in A549 Cells (PMID 28757135)
- Acetylcysteine inhibits the reaction [Sodium Selenite results in decreased cell population proliferation], in B-Lymphocytes, Cell Line, Tumor (PMID 28161410)
- Auranofin promotes the reaction [Sodium Selenite results in decreased cell population proliferation], in Ovary, Cell Line, Tumor (PMID 19486940)
- Chloroquine inhibits the reaction [(1,2-bis(1,2-benzisoselenazolone-3(2H)-ketone))ethane promotes the reaction [Sodium Selenite results in decreased cell population proliferation]], in A549 Cells (PMID 28757135)
- Chloroquine inhibits the reaction [Sodium Selenite promotes the reaction [(1,2-bis(1,2-benzisoselenazolone-3(2H)-ketone))ethane results in decreased cell population proliferation]], in A549 Cells (PMID 28757135)
- Sodium Selenite promotes the reaction [(1,2-bis(1,2-benzisoselenazolone-3(2H)-ketone))ethane results in decreased cell population proliferation], in A549 Cells (PMID 28757135)
- Sodium Selenite promotes the reaction [(1,2-bis(1,2-benzisoselenazolone-3(2H)-ketone))ethane results in decreased cell population proliferation], in Lung, Cell Line, Tumor (PMID 28757135)
- Sodium Selenite promotes the reaction [[TXNRD1 protein results in increased susceptibility to (1,2-bis(1,2-benzisoselenazolone-3(2H)-ketone))ethane] which results in decreased cell population proliferation], in HEK293 Cells (PMID 28757135)
- Sodium Selenite results in decreased cell population proliferation, in Ovary, Cell Line, Tumor (PMID 19486940)
- Sodium Selenite results in decreased cell population proliferation, in Lung, Cell Line, Tumor (PMID 19486940, 28757135)
- Sodium Selenite results in decreased cell population proliferation, in B-Lymphocytes, Cell Line, Tumor (PMID 28161410)
- Sodium Selenite results in decreased cell population proliferation, in A549 Cells (PMID 28757135)
- Sodium Selenite results in increased cell population proliferation, in Ovary, Cell Line, Tumor (PMID 19486940)
- Sodium Selenite promotes the reaction [arsenite results in decreased cellular metabolic process], in Hepatocytes, Cell Line (PMID 34678219)
- Sodium Selenite results in decreased cellular metabolic process, in MCF-7 Cells (PMID 34520753)
- Sodium Selenite results in decreased cellular metabolic process, in Hepatocytes, Cell Line (PMID 34678219)
- [Sodium Selenite results in increased abundance of Selenium] inhibits the reaction [[Cadmium Chloride results in increased abundance of Cadmium] which results in decreased cellular metabolic process], in Placenta, Cell Line, Tumor (PMID 35384129)
- Sodium Selenite affects cellular response to arsenic-containing substance, in Hep G2 Cells (PMID 32524993)
- ATG5 mutant form inhibits the reaction [Sodium Selenite results in increased cellular senescence], in Colon, Fibroblasts, Cells, Cultured (PMID 25204997)
- MAP1LC3B mutant form promotes the reaction [Sodium Selenite results in increased cellular senescence], in Colon, Fibroblasts, Cells, Cultured (PMID 25204997)
- SB 203580 inhibits the reaction [Sodium Selenite results in increased cellular senescence], in Colon, Fibroblasts, Cells, Cultured (PMID 25204997)
- Sodium Selenite results in increased cellular senescence, in Colon, Fibroblasts, Cells, Cultured (PMID 25204997)
- Sodium Selenite results in increased detection of oxidative stress, in Colon, Fibroblasts, Cells, Cultured (PMID 25204997)
- Sodium Selenite results in decreased DNA biosynthetic process, in Colon, Fibroblasts, Cells, Cultured (PMID 25204997)
- Sodium Selenite results in decreased DNA methylation, in Colon, Fibroblasts, Cells, Cultured (PMID 25204997)
- Sodium Selenite results in increased glutathione metabolic process, in MCF-7 Cells (PMID 32040846)
- [Sodium Selenite results in increased glutathione metabolic process] which results in increased abundance of Glutathione, in MCF-7 Cells (PMID 32040846)
- Sodium Selenite affects JNK cascade, in Colon, Fibroblasts, Cells, Cultured (PMID 25204997)
- Sodium Selenite inhibits the reaction [bisphenol A results in increased lipid oxidation], in MCF-7 Cells (PMID 32040846)
- Sodium Selenite inhibits the reaction [[bisphenol A results in increased lipid oxidation] which results in increased abundance of Lipid Peroxides], in MCF-7 Cells (PMID 32040846)
- Sodium Selenite results in increased MAP kinase activity, in Colon, Fibroblasts, Cells, Cultured (PMID 25204997)
- Sodium Selenite affects mitochondrion localization, in Neurons, Cell Line, Tumor (PMID 31585128)
- Sodium Selenite promotes the reaction [(1,2-bis(1,2-benzisoselenazolone-3(2H)-ketone))ethane results in increased necrotic cell death], in A549 Cells (PMID 28757135)
- Sodium Selenite inhibits the reaction [bisphenol A results in increased negative regulation of mitochondrial membrane potential], in MCF-7 Cells (PMID 32040846)
- Sodium Selenite promotes the reaction [(1,2-bis(1,2-benzisoselenazolone-3(2H)-ketone))ethane results in increased negative regulation of mitotic cell cycle], in A549 Cells (PMID 28757135)
- Sodium Selenite results in increased negative regulation of mitotic cell cycle, in Colon, Fibroblasts, Cells, Cultured (PMID 25204997)
- Sodium Selenite affects negative regulation of phosphoprotein phosphatase activity (PMID 22366233)
- [Tretinoin results in increased neuron differentiation] which results in decreased susceptibility to Sodium Selenite, in Neurons, Cell Line, Tumor (PMID 29408665)
- Sodium Selenite results in decreased neuron projection extension, in Neurons, Cell Line, Tumor (PMID 31585128)
- [1,2-Dihydroxybenzene-3,5-Disulfonic Acid Disodium Salt inhibits the reaction [Sodium Selenite results in increased abundance of Superoxides]] which results in decreased positive regulation of apoptotic process, in Lung, Cell Line, Tumor (PMID 24535002)
- 1,2-Dihydroxybenzene-3,5-Disulfonic Acid Disodium Salt inhibits the reaction [Sodium Selenite results in increased positive regulation of apoptotic process], in Lung, Cell Line, Tumor (PMID 24535002)
- [polyethylene glycol-superoxide dismutase inhibits the reaction [Sodium Selenite results in increased abundance of Superoxides]] which results in decreased positive regulation of apoptotic process, in Lung, Cell Line, Tumor (PMID 24535002)
- polyethylene glycol-superoxide dismutase inhibits the reaction [Sodium Selenite results in increased positive regulation of apoptotic process], in Lung, Cell Line, Tumor (PMID 24535002)
- [Sodium Selenite results in increased abundance of Superoxides] which results in increased positive regulation of apoptotic process, in Lung, Cell Line, Tumor (PMID 24535002)
- Sodium Selenite results in increased positive regulation of apoptotic process, in Lung, Cell Line, Tumor (PMID 24535002)
- Sodium Selenite results in increased positive regulation of apoptotic process, in MCF-7 Cells (PMID 32040846)
- Sodium Selenite results in increased positive regulation of apoptotic process, in Jurkat Cells (PMID 36113632)
- Sodium Selenite results in increased positive regulation of autophagy, in Jurkat Cells (PMID 36113632)
- Sodium Selenite results in increased positive regulation of glutathione peroxidase activity, in MCF-7 Cells (PMID 32040846)
- [Sodium Selenite results in increased abundance of Superoxides] which results in increased positive regulation of necrotic cell death, in Lung, Cell Line, Tumor (PMID 24535002)
- Sodium Selenite results in increased positive regulation of necrotic cell death, in Lung, Cell Line, Tumor (PMID 24535002)
- Sodium Selenite inhibits the reaction [bisphenol A results in increased positive regulation of reactive oxygen species biosynthetic process], in MCF-7 Cells (PMID 32040846)
- Sodium Selenite results in increased protein oxidation, in B-Lymphocytes, Cell Line, Tumor (PMID 28161410)
- Sodium Selenite results in increased reactive oxygen species biosynthetic process, in Neurons, Cell Line, Tumor (PMID 31585128)
- [Sodium Selenite results in increased reactive oxygen species biosynthetic process] which results in increased abundance of Reactive Oxygen Species, in Neurons, Cell Line, Tumor (PMID 31585128)
- 4-phenylbutyric acid inhibits the reaction [[Sodium Selenite affects reactive oxygen species metabolic process] which results in increased abundance of Reactive Oxygen Species], in MCF-7 Cells, Intracellular Space (PMID 34520753)
- Acetylcholine inhibits the reaction [[Sodium Selenite affects reactive oxygen species metabolic process] which results in increased abundance of Reactive Oxygen Species], in MCF-7 Cells, Intracellular Space (PMID 34520753)
- Sodium Selenite affects reactive oxygen species metabolic process, in MCF-7 Cells, Intracellular Space (PMID 34520753)
- [Sodium Selenite affects reactive oxygen species metabolic process] which results in increased abundance of Reactive Oxygen Species, in MCF-7 Cells, Intracellular Space (PMID 34520753)
- 4-phenylbutyric acid inhibits the reaction [Sodium Selenite affects regulation of mitochondrial membrane potential], in MCF-7 Cells, Mitochondria (PMID 34520753)
- Acetylcholine inhibits the reaction [Sodium Selenite affects regulation of mitochondrial membrane potential], in MCF-7 Cells, Mitochondria (PMID 34520753)
- SB 203580 inhibits the reaction [Sodium Selenite affects regulation of mitochondrial membrane potential], in Colon, Fibroblasts, Cells, Cultured (PMID 25204997)
- Sodium Selenite affects regulation of mitochondrial membrane potential, in Colon, Fibroblasts, Cells, Cultured (PMID 25204997)
- Sodium Selenite affects regulation of mitochondrial membrane potential, in MCF-7 Cells, Mitochondria (PMID 34520753)
- Sodium Selenite results in decreased regulation of mitochondrial membrane potential, in Bone Marrow, Myeloid Cells, Cell Line, Tumor (PMID 12513784)
- [Auranofin co-treated with Sodium Selenite] results in increased response to oxidative stress, in Ovary, Cell Line, Tumor (PMID 19486940)
- Sodium Selenite results in increased response to oxidative stress, in Bone Marrow, Myeloid Cells, Cell Line, Tumor (PMID 12513784)
